(R)-Allantoin (cpd01567) in ModelSEED biochemistry

formula C4H6N4O3, charge 0, mass 158.0; SMILES NC(=O)N[C@@H]1NC(=O)NC1=O; InChIKey POJWUDADGALRAB-PVQJCKRUSA-N

Synonyms: (R)-(-)-allantoin; (R)(-)-Allantoin; R-allantoin; N-[(4R)-2,5-dioxoimidazolidin-4-yl]urea

KEGG C02348; MetaCyc R--ALLANTOIN; ChEBI 15677

Formed in:
- Allantoin <=> (R)-Allantoin (rxn02761, EC 5.1.99.3)
- H2O + 5-Hydroxyisourate => CO2 + (R)-Allantoin (rxn04132)
- H+ + 5-Hydroxy-2-oxo-4-ureido-2,5-dihydro-1H-imidazole-5-carboxylate => CO2 + (R)-Allantoin (rxn04457)
- (S)(+)-Allantoin <=> (R)-Allantoin (rxn39434, EC 5.1.99.3)
Consumed in:
- H2O + (R)-Allantoin <=> H+ + Allantoate (rxn15333, EC 3.5.2.5)